MNXR193512: reaction in the MetaNetX namespace

Reaction: UDP + beta-D-GlcNAc-(1->3)-alpha-D-Gal-(1->3)-alpha-D-GlcNAc-PP-undecaprenol + H(+) = UDP-N-acetyl-alpha-D-glucosamine + alpha-D-Gal-(1->3)-alpha-D-GlcNAc-di-trans,octa-cis-undecaprenyl diphosphate
Mass and charge balanced.
EC numbers: 2.4.1

The same reaction in each source database:
- MetaCyc RXN-21902: UDP-N-acetyl-alpha-D-glucosamine + alpha-D-Gal-(1->3)-alpha-D-GlcNAc-PP-Und => UDP + beta-D-GlcNAc-(1->3)-alpha-D-Gal-(1->3)-alpha-D-GlcNAc-PP-undecaprenol + H+
